Pathway figure: Identifying miRNA/mRNA negative regulation pairs in colorectal cancer
Paper: Identifying miRNA/mRNA negative regulation pairs in colorectal cancer. Xile Zhou, et al. Sci Rep. 2015;5:12995. PMC4534763, F4
Candidate Homo sapiens genes, from OCR of the figure and alias matching: CBL, AR, BTC, JUN, HBEGF, SHE, GRB2, NRG2, MTOR, BAD, NRG3, NRG4

Caption: Red represented the up-regulated genes while green represented the down-regulated genes.
